Left side:
- a 1,3-diacylglycerol [1,3-diglyceride]: CHEBI:47777; formula C5H6O5R2, charge 0; SMILES [1*]C(=O)OCC(O)COC([2*])=O
- H2O [water]: CHEBI:15377; formula H2O, charge 0; SMILES O
Right side:
- a 1-acyl-sn-glycerol [1-acyl-sn-glycerol]: CHEBI:64683; formula C4H7O4R, charge 0; SMILES *C(=O)OC[C@@H](O)CO
- a fatty acid [fatty acid anion]: CHEBI:28868; formula CO2R, charge -1; SMILES *C(=O)[O-]
- H(+) [hydron]: CHEBI:15378; formula H, charge 1; SMILES [H+]
Reaction SMILES (left to right): [1*]C(=O)OCC(O)COC([2*])=O.[H]O[H]>>*C(=O)OC[C@@H](O)CO.*C(=O)[O-].[H+]
Status: approved, chemically balanced.

Literature: PMID:23066022

These participants make up RHEA:78147: a 1,3-diacylglycerol + H2O = a 1-acyl-sn-glycerol + a fatty acid + H(+)
Gene Ontology function: GO:0120516 diacylglycerol lipase activity
Specific form of: a 1,3-diacylglycerol + H2O = a 1-acylglycerol + a fatty acid + H(+) (RHEA:78019)
General form of 1 reaction(s):
- 1,3-di-(9Z-octadecenoyl)-glycerol + H2O = 1-(9Z-octadecenoyl)-sn-glycerol + (9Z)-octadecenoate + H(+) (RHEA:38595)
